HSD17B8: innate immunity interactions
Curated in InnateDB. Organism: Homo sapiens.

ZNF414 interacts with HSD17B8 (physical association). anti tag coimmunoprecipitation, epithelial cell, embryonic kidney cell line, PMID 26186194